Organism: Cicer arietinum (Chickpea) (Garbanzo)

Member: Isoflavone reductase, gene IFR, UniProt Q00016, EC 1.3.1.45
  (3R)-vestitone + NADP(+) = 2'-hydroxyformononetin + NADPH + 2 H(+) [RHEA:22560]

Pathway: pterocarpan phytoalexin biosynthesis (phytoalexin biosynthesis) in Cicer arietinum (Chickpea) (Garbanzo).
